Pathway figure: Mechanisms by which HNE up-regulates Cox-2
Paper: Functional interaction between cyclooxygenase-2 and p53 in response to an endogenous electrophile. Takeshi Kumagai, et al. Redox Biol. 2015 Apr;4:74-86. PMC4309852, F9

Caption: Model for mechanisms by which HNE up-regulates Cox-2. HNE stabilizes Cox-2 mRNA through the p38 MAPK signaling pathway, leading to the up-regulation of Cox-2 . On the other hand, the present work suggests an alternative mechanism, by which HNE induces Cox-2 gene expression through down-regulation of p53 followed by the activation of Sp1.
